MNXR166849: reaction in the MetaNetX namespace

Reaction: 4-aminoimidazole (MNXM1092486) + H(+) (MNXM1) + 2 H2O (WATER) = N-formimidoylglycine (MNXM1940) + NH4(+) (MNXM729302)
Mass and charge balanced.

The same reaction in each source database:
- Rhea 33259: 4-aminoimidazole + 2 H2O + H(+) = N-formimidoylglycine + NH4(+)
